CTP biosynthesis via de novo pathway in Flavobacterium johnsoniae (strain ATCC 17061 / DSM 2064 / JCM 8514 / BCRC 14874 / CCUG 350202 / NBRC 14942 / NCIMB 11054 / UW101) (Cytophaga johnsonae)

Class: Pyrimidine metabolism

Sub-pathway: CTP from UDP
Step 2 of 2: CTP synthase, gene pyrG (Fjoh_2383), UniProt A5FHA4, EC 6.3.4.2
  UTP + L-glutamine + ATP + H2O = CTP + L-glutamate + ADP + phosphate + 2 H(+) [RHEA:26426]
  L-glutamine + H2O = L-glutamate + NH4(+) [RHEA:15889]
  UTP + NH4(+) + ATP = CTP + ADP + phosphate + 2 H(+) [RHEA:16597]
  Regulation: Allosterically activated by GTP, when glutamine is the substrate; GTP has no effect on the reaction when ammonia is the substrate. The allosteric effector GTP functions by stabilizing the protein conformation that binds the tetrahedral intermediate(s) formed during glutamine hydrolysis. Inhibited by the product CTP, via allosteric rather than competitive inhibition.
  Evidence for the pathway: by sequence model
